(4R)-4-(hydroxymethyl)-3-(5-methylhexanoyl)oxolan-2-one (cpd35243) in ModelSEED biochemistry

formula C12H20O4, charge 0, mass 228.288; SMILES CC(C)CCCC(=O)[C@@H]1C(=O)OC[C@H]1CO; InChIKey YSSMVENMLICSMX-MWLCHTKSSA-N

Synonyms: 6-dehydro-virginiae butanolide A

MetaCyc CPD-19936

Formed in:
- NADP + (3R)-3-[(1S)-1-hydroxy-5-methylhexyl]-4-(hydroxymethyl)oxolan-2-one <=> NADPH + H+ + (4R)-4-(hydroxymethyl)-3-(5-methylhexanoyl)oxolan-2-one (rxn47800)
Consumed in:
- NAD + (4R)-4-(hydroxymethyl)-3-(5-methylhexanoyl)oxolan-2-one => NADH + H+ + 4-(hydroxymethyl)-3-(5-methylhexanoyl)-5H-furan-2-one (rxn42116, EC 1.3.1.M14)